Extinction of CYP3A4/5 and CYP2D6 metabolic pathway visualization in differentiated HepaRG cells using molecular networking
New insights into quetiapine metabolism using molecular networking. Brendan Le Daré, et al. Sci Rep. 2020;10:19921. PMC7669884, F4

Extinction of CYP3A4/5 and CYP2D6 metabolic pathway visualization in differentiated HepaRG cells using molecular networking. Differentiated HepaRG were incubated with quetiapine (13 µM) during H24 with or without cytochrome inhibitors. Ketoconazole (10 µM) is used as a CYP3A4 inhibitor and quinidine (10 µM) is used as a CYP2D6 inhibitor. Each experimental condition is depicted in a specific color: quetiapine in orange, quetiapine + quinidine in red and quetiapine + ketoconazole in grey. Nodes are labelled with the exact protonated mass (m/z), chemical structures and retention times (RT in minutes) and the links are labelled with the exact mass shift.
